MNXR150548: vitamin D3 24-hydroxylase

Reaction: 2 an oxidized adrenodoxin (MNXM1195) + calcitetrol (MNXM736303) + H2O (WATER) = calcitriol (MNXM1370932) + 2 H(+) (MNXM1) + O2 (MNXM735438) + 2 a reduced  adrenodoxin (MNXM804)
Mass and charge balanced.
Compounds:
- an oxidized adrenodoxin (MNXM1195; metacycM:Oxidized-adrenal-ferredoxins), Fe2S2*8, charge 2, SMILES [*][*][Fe+3]1([*][*])[S-2][Fe+3]([*][*])([*][*])[S-2]1
- calcitetrol (MNXM736303; metacycM:CPD-10577), C27H44O4, charge 0, SMILES C=C1/C(=C/C=C2\CCC[C@]3(C)[C@@H]([C@H](C)CC[C@@H](O)C(C)(C)O)CC[C@@H]23)C[C@@H](O)C[C@@H]1O
- H2O (WATER; mnx:WATER), H2O, charge 0, SMILES [H]O[H]
- calcitriol (MNXM1370932; chebi:17823), C27H44O3, charge 0, SMILES C=C1/C(=C\C=C2/CCC[C@]3(C)[C@@H]([C@H](C)CCCC(C)(C)O)CC[C@@H]23)C[C@@H](O)C[C@@H]1O
- H(+) (MNXM1; mnx:PROTON), H, charge 1, SMILES [H+]
- O2 (MNXM735438; chebi:15379), O2, charge 0, SMILES O=O
- a reduced  adrenodoxin (MNXM804; metacycM:Reduced-adrenal-ferredoxins), Fe2S2*8, charge 1, SMILES [*][*][Fe+2]1([*][*])[S-2][Fe+3]([*][*])([*][*])[S-2]1
EC numbers: 1.14.15.16 (vitamin D3 24-hydroxylase)

The same reaction in each source database:
- MetaCyc RXN-9830: calcitriol + 2 a reduced  adrenodoxin + dioxygen + 2 H+ => calcitetrol + 2 an oxidized adrenodoxin + H2O
- ModelSEED rxn42820: O2 + 2 H+ + Calcitriol + 2 Reduced-adrenal-ferredoxins = H2O + Calcitetrol + 2 Oxidized-adrenal-ferredoxins
